polymeric immunoglobulin receptor
KEGG ortholog K13073
Symbol: PIGR

Pathways
Intestinal immune network for IgA production (map04672)

Functional classification
KEGG Orthology (KO) > Brite Hierarchies > Protein families: signaling and cellular processes > Exosome
Exosome > Exosomal proteins > Exosomal proteins of breast milk

Genes in model organisms
Homo sapiens (human): PIGR
Mus musculus (house mouse): Pigr
Rattus norvegicus (rat): Pigr
Danio rerio (zebrafish): pigr

References
Kaetzel CS. The polymeric immunoglobulin receptor: bridging innate and adaptive immune responses at mucosal surfaces. Immunol Rev 206:83-99 (2005) doi:10.1111/j.0105-2896.2005.00278.x
